acetonitrile
Rattus norvegicus, Comparative Toxicogenomics Database, MeSH C032159

Acetonitrile affects the expression of mRNA:
- Nefh (PMID 22954530)

Interactions in context:
- acetonitrile inhibits the reaction [CYP2A2 protein results in increased metabolism of 7-benzyloxyquinoline] (PMID 19858067)
- acetonitrile inhibits the reaction [CYP2B1 protein results in increased metabolism of 7-benzyloxy-4-trifluoromethylcoumarin] (PMID 19858067)
- acetonitrile inhibits the reaction [CYP2C11 protein results in increased metabolism of 7-methoxy-4-trifluoromethylcoumarin] (PMID 19858067)
- acetonitrile inhibits the reaction [CYP2D2 protein results in increased metabolism of 3-(2-(N,N-diethyl-N-methylammonium)ethyl)-7-methoxy-4-methylcoumarin] (PMID 19858067)
- acetonitrile inhibits the reaction [CYP2E1 protein results in increased metabolism of 7-methoxy-4-trifluoromethylcoumarin] (PMID 19858067)
- acetonitrile inhibits the reaction [CYP3A23-3A1 protein results in increased metabolism of 7-benzyloxyquinoline] (PMID 19858067)
